Ent638_1108 regulon
Enterobacter sp. 638, RegPrecise 3

Regulator family: GntR/MocR
Regulator locus tag: Ent638_1108
Regulog: Ent638_1108 - Enterobacteriales
Regulator type: Transcription factor
Size: 1 genes in 1 operons
Method: comparative genomics reconstruction; positions are relative to the first gene's start codon

Regulated operons:
Operon PF00583
  Site: AGTGGATCCC-(14)-AGTGTGTCTT-(3)-TGATACCACT at -101 (score 12.2)
  PF00583 (Ent638_1109): GCN5-related N-acetyltransferase (GNAT) domain
